Organism: Homo sapiens

Regulation collected from pathway and interaction resources:
- Binding partners, no direction known: IBA57 [HINT, IntAct; PMID 31831856, 33961781]; ISCA1 [HINT, IntAct; PMID 25347204, 33961781]; RNF41 [HINT, HuRI, IntAct; PMID 27803151, 33961781, 25416956, 32296183]

Intercellular roles and location: intracellular

Target: ISCA2
Identifier: Q86U28
Protein name: Iron-sulfur cluster assembly 2 homolog, mitochondrial